Possible Homo sapiens genes, matched automatically to the figure's text: BAX, IL6, IL1A

Caption: miMOMP activates mtDNA-cGAS-STING pathway and promotes cellular senescence and tissue aging. ABT-737 promoted BAX activation and formation of BAX/BAK macropore, thus induced miMOMP and mtDNA release, subsequently activated cGAS-STING pathway, inducing cellular senescence and tissues aging. BAI1, as a BAX inhibitor, blocked this signaling pathway. cGAS-STING: cyclic GMP-AMP synthase-stimulator of interferon genes; miMOMP: minority mitochondrial outer membrane permeabilization; mtDNA: mitochondria DNA; SASP: senescent associated secretory phenotype
Paper: Inhibition of miMOMP-induced SASP to combat age-related disease. Xiaoli Liao, et al. Front Aging. 2025;6(NA). PMC11814426, F1
Pathway figure: miMOMP activates mtDNA-cGAS-STING pathway and promotes cellular senescence and tissue aging
